Olfr339 (MGI:MGI:3030173)
GO-CAM causal activity model. Organism: Mus musculus.

Annotated activities:
- Or1j11 acts causally upstream of or within sensory perception of smell [sequence alignment: PMID 14611657]
- Or1j11 acts causally upstream of or within G protein-coupled receptor signaling pathway [sequence alignment: PMID 14611657]
- Or1j11 has olfactory receptor activity [sequence alignment: PMID 14611657]
Other statements:
- Or1j11 (located in membrane) [sequence alignment: PMID 14611657]